Text mining of the figure suggests these Homo sapiens genes: GPAT4, LPA, PC, MAG
Text mining of the figure suggests these Mus musculus genes: Gpat4, fa, pc, Tag, Mag

Caption: The substrates are G-3-P, glycerol-3-phosphate; LPA, lysophosphatidic acid; 2-LPA, sn2-lysophosphatidic acid; PA, phosphatidic acid; MAG, monoacylglycerol; DAG, diacylglycerol; TAG, triacylglycerol; PC, phosphatidylcholine. The enzymes are GPAT, glycerol-3-phosphate acyltransferase; GPAT4/6, denotes enzymes with both GPAT and phosphatase activity such as the A. thaliana GPAT4 and GPAT6; LPAAT, lysophosphatidic acid acyltransferase; PAP, phosphatidic acid phosphatase; MGAT, monoacylglycerol acyltransferase; DGAT, diacylglycerol acyltransferase; PDAT, phospholipid:diacylglycerol acyltransferase; CPT, CDP-choline:diacylglycerol cholinephosphotransferase; PDCT, phosphatidylcholine:diacylglycerol cholinephosphotransferase; PLC, phospholipase C; PLD-Z, phospholipase D Z-class; LPCAT, lysophosphatidylcholine acyltransferase; Pi, inorganic phosphate.
Paper: Recruiting a New Substrate for Triacylglycerol Synthesis in Plants: The Monoacylglycerol Acyltransferase Pathway. James R. Petrie, et al. PLoS One. 2012;7(4):e35214. PMC3327653, F1
Pathway figure: Recruiting a New Substrate for Triacylglycerol Synthesis in Plants: The Monoacylglycerol Acyltransferase Pathway
